oleate biosynthesis II (animals and fungi)

Source: MetaCyc pathway diagram

Processes:
1. 2 H+ + O2 + stearoyl-CoA + 2 a ferrocytochrome b5 => 2 a ferricytochrome b5 + oleoyl-CoA + 2 H2O
   catalysed by: stearoyl-CoA 9-desaturase; stearoyl-CoA 9-desaturase [endoplasmic reticulum membrane]; acyl-CoA 9-desaturase 1 [endoplasmic reticulum membrane]
2. H2O + oleoyl-CoA => coenzyme A + H+ + oleate
   catalysed by: acyl-CoA thioesterase 1, cytosolic; lauroyl-CoA thioesterase [multifunctional]; ZAP128 [mitochondrial matrix]; acyl-CoA thioesterase 4, proxisomal [peroxisome]

Identifier: PWY-5996
